Salsolinol 1-carboxylate (Homo sapiens): relations recorded in Recon X
The pairs below are inferred automatically from reactions and complexes. Any citations are for those, not for the pair itself.

Salsolinol 1-carboxylate is produced from 1,2-Dehydrosalsolinol [PMID 8891913, 10556560]; dopaminium(1+) [PMID 8891914, 10556560]; pyruvate [PMID 8891914, 10556560].
Salsolinol 1-carboxylate is used to produce 1,2-Dehydrosalsolinol [PMID 8891913, 10556560]; S-adenosyl-L-homocysteine [PMID 8891913, 10556560]; Salsoline-1-carboxylate [PMID 8891913, 10556560]; dopaminium(1+) [PMID 8891914, 10556560]; pyruvate [PMID 8891914, 10556560].
Salsolinol 1-carboxylate reacts with S-adenosyl-L-methionine [PMID 8891913, 10556560].